An enzyme class
Reactions measured:
- H2O + N-Benzoyl-D-arginine-4-nitroanilide <-> 4-Nitroaniline + N-Benzoyl-D-arginine
- H2O + Bradykinin <-> 2 Peptide
- H2O + L-Histidyl-beta-naphthylamide <-> L-Histidine + 2-Naphthylamine
- H2O + Arginine-4-nitroanilide <-> Arginine + 4-Nitroaniline
- H2O + L-Homocysteine thiolactone <-> L-Homocysteine
- H2O + Arg-4-methylcoumaryl-7-amide <-> L-Arginine + 7-Amino-4-methylcoumarin

EC 3.4.22.40, bleomycin hydrolase (SABIO-RK enzyme)
Other names: aminopeptidase C (Lactococcus lactis) [4]
Class: Hydrolases > Acting on peptide bonds (peptide hydrolases) > Cysteine endopeptidases